MNXR168989: reaction in the MetaNetX namespace

Reaction: 2 Fe(II)-[cytochrome b5] + O2 + 4alpha-hydroxymethyl-4beta-methylzymosterol = 2 Fe(III)-[cytochrome b5] + 4beta-methylzymosterol-4alpha-carbaldehyde + 2 H2O
Not balanced or not checked.
Compounds:
- Fe(II)-[cytochrome b5] (MNXM1090125; rheaG:10438)
- O2 (MNXM735438; chebi:15379), O2, charge 0, SMILES O=O
- 4alpha-hydroxymethyl-4beta-methylzymosterol (MNXM738830; chebi:87289), C29H48O2, charge 0, SMILES CC(C)=CCC[C@@H](C)[C@H]1CC[C@H]2C3=C(CC[C@]12C)[C@@]1(C)CC[C@H](O)[C@@](C)(CO)[C@@H]1CC3
- Fe(III)-[cytochrome b5] (MNXM1090126; rheaG:10439)
- 4beta-methylzymosterol-4alpha-carbaldehyde (MNXM739477; chebi:87287), C29H46O2, charge 0, SMILES CC(C)=CCC[C@@H](C)[C@H]1CC[C@H]2C3=C(CC[C@]12C)[C@@]1(C)CC[C@H](O)[C@@](C)(C=O)[C@@H]1CC3
- H2O (WATER; mnx:WATER), H2O, charge 0, SMILES [H]O[H]

The same reaction in each source database:
- Rhea 47064: 4alpha-hydroxymethyl-4beta-methylzymosterol + 2 Fe(II)-[cytochrome b5] + O2 + 2 H(+) = 4beta-methylzymosterol-4alpha-carbaldehyde + 2 Fe(III)-[cytochrome b5] + 2 H2O
